A human signalling or metabolic network element (an asterisk marks a variant)

Definition
EspF -| ABCF2 -| CASP9

Steps
1) EspF (espF) inhibits ABCF2.
2) ABCF2 inhibits CASP9.

Perturbants
- K12786 (EspF)  espF; LEE-encoded effector EspF

Genes
- ABCF2; ATP binding cassette subfamily F member 2 (GeneID 10061)
- CASP9; caspase 9 (GeneID 842)

This network is Escherichia EspF to intrinsic apoptotic pathway.
KEGG network element N00939, Homo sapiens
Type: Pathogen

Network maps
- Apoptosis (nt06524)

Pathways
- Pathogenic Escherichia coli infection (hsa05130)

Diseases
- Enterohemorrhagic Escherichia coli (EHEC) infection (H00277)
- Enteropathogenic Escherichia coli (EPEC) infection (H00278)

References
- Nougayrede JP et al. Enteropathogenic Escherichia coli effector EspF interacts with host protein Abcf2. Cell Microbiol 9:680-93 (2007) doi:10.1111/j.1462-5822.2006.00820.x
